# Neurodegenerative Disorders
Organism: Homo sapiens
Source: DisGeNet, disease

Members (38):
1. AGPAT3, APOD, APP, ATXN1, CRYAB, EPO, FTH1, GDNF, GPX3, GSR, GSTM1, GSTM2, GSTM4, GSTM5, GSTO1, HCRT, HMOX1, IDO1, IL6, INA, KYNU, MAPT, MGST1, NGF, NGFR, PANK2, PDE8B, PKD2, PSEN1, SELENOP, SEPTIN5, SERPINA1, SIRT1, SNCA, SOD2, SPTAN1, TTC19, VIM